A lipid-related gene of Danio rerio (LIPID MAPS Proteome Database).

Similarity: Belongs to the G-protein coupled receptor 1 family.
GO function: prostaglandin E receptor activity (IDA)
GO process: cell migration involved in gastrulation (IMP); hematopoietic progenitor cell differentiation (IMP); T cell differentiation in thymus (IMP)
GO component: integral component of membrane (IEA)
Domains: G protein-coupled receptor, rhodopsin-like; GPCR, rhodopsin-like, 7TM; Prostaglandin DP receptor; Prostanoid EP4 receptor; Prostanoid receptor

Name of this entry: ptger4a, prostaglandin E receptor 4 (subtype EP4) a (Danio rerio).